Reaction: D-Galacturonic acid monohydrate (MNXM507475) [side 1] = D-Galacturonic acid monohydrate (MNXM507475) [side 2]
Mass and charge balanced. Transport between compartments.
Compounds:
- D-Galacturonic acid monohydrate (MNXM507475; seedM:cpd30663)

The same reaction in each source database:
- ModelSEED: D-Galacturonic acid monohydrate [inside] = D-Galacturonic acid monohydrate [outside]

Names: TrnRxn_cpd30663

Source identifiers: ModelSEED rxn39169
MetaNetX MNXR182776
